Methylated-MttC-Proteins (cpd27515) in ModelSEED biochemistry

formula C55H83R2CoN14O9, charge 0; SMILES *[NH2+][C@@H](Cc1c[nH]c[n+]1[Co-3]123([CH3])<-[N]4=C5C(C)=C6[N]1[C@H]([C@H](CC(N)=O)[C@@]6(C)CCC(=O)NC[C@@H](C)O)[C@]1(C)[N+]2=C(C(C)=C2[N]->3=C(C=C4C(C)(C)[C@@H]5CCC(N)=O)[C@@H](CCC(N)=O)[C@]2(C)CC(N)=O)[C@@H](CCC(N)=O)[C@]1(C)CC(N)=O)C(*)=O

Synonyms: a [methyl-Co(III) trimethylamine-specific corrinoid protein]; a methylated MttC protein; a methylated [trimethylamine-specific corrinoid protein]

MetaCyc Methylated-MttC-Proteins

Formed in:
- H+ + (CH3)3N + MttC-Proteins <=> (CH3)2NH + Methylated-MttC-Proteins (rxn24612, EC 2.1.1.250)
Consumed in:
- CoM + Methylated-MttC-Proteins <=> H+ + Methyl CoM + MttC-Proteins (rxn24613, EC 2.1.1.247)
- CoM + Methylated-MttC-Proteins <=> H+ + MttC-Proteins (rxn48375)